3-thia-L-glutamate biosynthesis

Organisms with evidence: not recorded in this copy
Source: MetaCyc
The source copy stores no step order; order and directions below are inferred from shared metabolites.

Identifier: PWY-8353
Pathway class: Other Amino Acid Biosynthesis
Expected taxonomic range: Bacteria

Steps:
1. an L-cysteinyl-[tRNACys] + a [protein] C-terminal L-alanine + ATP + H2O => a tRNACys + a [protein] C-terminal L-alaninyl-L-cysteine + AMP + diphosphate + 2 H+ (RXN-22982)
   enzyme: TglA-cysteinyl-tRNACys ligase, gene not recorded
   follows step 4
2. a [protein] C-terminal L-alaninyl-L-cysteine + oxygen => a [protein] C-terminal L-alaninyl-(2S)-2-amino-2-sulfanylacetate + formate + H+ (RXN-22983)
   enzyme: C-terminal-L-cysteine oxidase (formate-forming), gene not recorded
3. S-adenosyl-S-carboxymethyl-L-homocysteine + a [protein] C-terminal L-alaninyl-(2S)-2-amino-2-sulfanylacetate => S-adenosyl-L-homocysteine + a [protein] C-terminal L-alaninyl-thia-L-glutamate + H+ (RXN-22984)
   enzyme: [protein]-(2S)-2-amino-2-sulfanylacetate carboxymethyltransferase, gene not recorded
4. a [protein] C-terminal L-alaninyl-thia-L-glutamate + H2O => a [protein] C-terminal L-alanine + 3-thia-L-glutamate (RXN-22985)
   enzyme: TglA-thiaGlu peptidase, gene not recorded
